Alternative Macrophage Activation and Metabolism
Alternative Macrophage Activation and Metabolism. Justin I. Odegaard, et al. Annu Rev Pathol. ;6:275-297. PMC3381938, F5

The canonical pathway of alternative macrophage activation involves activation of STAT6 by the Th2 cytokines IL-4 and -13. STAT6 activation initiates a transcriptional program comprising both immunologic effector responses and metabolic adaptations necessary to sustain them. Among the metabolic targets of STAT6 are PPARγ and δ as well as related coactivator PGC-1β. The transcriptional synergy between these metabolic regulators and STAT6 serves to sustain the immune effector response as well as direct metabolic adaptation for oxidative metabolism.

Candidate Homo sapiens genes, from OCR of the figure and alias matching: IL4R, STAT6, FAS, ARG1
Candidate Mus musculus genes, from OCR of the figure and alias matching: Stat6, Fas, Arg1
